Irf4: innate immunity interactions
Curated in InnateDB. Organism: Mus musculus.

Bcl11b interacts with Irf4 (physical association; Bcl11b dna). electrophoretic mobility supershift assay, epithelial cell, embryonic kidney cell line, PMID 22983707
CCNB1 interacts with Irf4 (physical association; CCNB1 dna). electrophoretic mobility supershift assay, macrophage, ascites, PMID 11359842
Complex of 3 interactors (physical association; Tlr4 dna). chromatin immunoprecipitation assays, macrophage, bone marrow, PMID 16093364
Complex of 4 interactors (physical association). pull down, PMID 9593745
Ctla4 interacts with Irf4 (physical association; Ctla4 dna). chromatin immunoprecipitation array, T cell, spleen, PMID 22983707
Foxp3 interacts with Irf4 (physical association). anti bait coimmunoprecipitation, regulatory T cell, PMID 19182775
Foxp3 interacts with Irf4 (transcriptional regulation). chromatin immunoprecipitation assays, regulatory T cell, PMID 19182775
Il12rb1 interacts with Irf4 (physical association; Il12rb1 dna). chromatin immunoprecipitation array, T cell, spleen, PMID 22983707
Il17a interacts with Irf4 (physical association; Il17a dna). chromatin immunoprecipitation array, T cell, spleen, PMID 22983707
Il21 interacts with Irf4 (physical association; Il21 dna). chromatin immunoprecipitation array, T cell, spleen, PMID 22983707
Il21 interacts with Irf4 (transcriptional regulation; Il21 dna). chromatin immunoprecipitation assays, T-helper cell, PMID 19062315; affinity chromatography technology, T-helper cell, PMID 19062315
Il23a interacts with Irf4 (physical association; Il23a dna). chromatin immunoprecipitation array, T cell, spleen, PMID 22983707
Il23r interacts with Irf4 (physical association; Il23r dna). chromatin immunoprecipitation array, T cell, spleen, PMID 22983707
Irf4 interacts with Aicda (physical association; Aicda dna). chromatin immunoprecipitation assay, B cell, PMID 22370718
Irf4 interacts with Ccr7 (physical association; Ccr7 dna). chromatin immunoprecipitation assay, CD8-positive, alpha-beta T cell, spleen, PMID 24056747; chromatin immunoprecipitation assay, dendritic cell, bone marrow-derived dendritic cell, PMID 24362890
Irf4 interacts with Cd80 (physical association; Cd80 dna). chromatin immunoprecipitation assay, dendritic cell, bone marrow, PMID 21119111; chromatin immunoprecipitation assay, dendritic cell, bone marrow-derived dendritic cell, PMID 24362890
Irf4 interacts with Cd86 (physical association; Cd86 dna). chromatin immunoprecipitation assay, dendritic cell, bone marrow, PMID 21119111; chromatin immunoprecipitation assay, dendritic cell, bone marrow-derived dendritic cell, PMID 24362890
Irf4 interacts with Ciita (physical association; Ciita dna). chromatin immunoprecipitation assay, mast cell, bone marrow, PMID 21321116; chromatin immunoprecipitation assay, dendritic cell, bone marrow-derived dendritic cell, PMID 24362890; unspecified method, dendritic cell, bone marrow, PMID 23776173
Irf4 interacts with Cst3 (physical association; Cst3 dna). chromatin immunoprecipitation assay, dendritic cell, bone marrow-derived dendritic cell, PMID 24362890
Irf4 interacts with Ctss (physical association; Ctss dna). chromatin immunoprecipitation assay, dendritic cell, bone marrow-derived dendritic cell, PMID 24362890
Irf4 interacts with Def6 (physical association). anti bait coimmunoprecipitation, B cell, PMID 22370718
Irf4 interacts with Faim (physical association; Faim dna). chromatin immunoprecipitation assays, B cell, spleen, PMID 19843941
Irf4 interacts with Fkbp4 (physical association). anti bait coimmunoprecipitation, pre-B cell, PMID 10714679
Irf4 interacts with Foxo1 (physical association; Foxo1 dna). chromatin immunoprecipitation assay, CD8-positive, alpha-beta T cell, spleen, PMID 24056747
Irf4 interacts with H2-DMb2 (physical association; H2-DMb2 dna). chromatin immunoprecipitation assay, dendritic cell, bone marrow-derived dendritic cell, PMID 24362890
Irf4 interacts with H2-Oa (physical association; H2-Oa dna). chromatin immunoprecipitation assay, dendritic cell, bone marrow-derived dendritic cell, PMID 24362890
Irf4 interacts with HIF1A (physical association; HIF1A dna). chromatin immunoprecipitation assay, CD8-positive, alpha-beta T cell, spleen, PMID 24056747
Irf4 interacts with Hk2 (physical association; Hk2 dna). chromatin immunoprecipitation assay, CD8-positive, alpha-beta T cell, spleen, PMID 24056747
Irf4 interacts with Icos (physical association; Icos dna). chromatin immunoprecipitation assays, regulatory T cell, PMID 19182775
Irf4 interacts with Il10 (physical association; Il10 dna). chromatin immunoprecipitation assay, T cell, PMID 21378976; chromatin immunoprecipitation assay, CD8-positive, alpha-beta T cell, spleen, PMID 24056747
Irf4 interacts with Il10 (transcriptional regulation; Il10 dna). electrophoretic mobility supershift assay, T-helper cell, PMID 18962896; chromatin immunoprecipitation assays, T-helper 2 cell, PMID 18962896; affinity chromatography technology, T-helper 2 cell, PMID 19592658; chromatin immunoprecipitation assays, T-helper 2 cell, PMID 19592658
Irf4 interacts with Il12b (physical association; Il12b dna). electrophoretic mobility supershift assay, macrophage, ascites, PMID 12876285; unspecified method, PMID 12876285
Irf4 interacts with Il12rb2 (physical association; Il12rb2 dna). chromatin immunoprecipitation assay, CD8-positive, alpha-beta T cell, spleen, PMID 24584090
Irf4 interacts with Il2ra (physical association; Il2ra dna). chromatin immunoprecipitation assay, CD8-positive, alpha-beta T cell, spleen, PMID 24584090
Irf4 interacts with Il4 (physical association; Il4 dna). chromatin immunoprecipitation assays, T-helper 2 cell, PMID 18962896
Irf4 interacts with Il4 (transcriptional regulation; Il4 dna). chromatin immunoprecipitation assays, T-helper 2 cell, PMID 19592658
Irf4 interacts with Il7r (physical association; Il7r dna). chromatin immunoprecipitation assay, CD8-positive, alpha-beta T cell, spleen, PMID 24056747
Irf4 interacts with Il9 (transcriptional regulation; Il9 dna). chromatin immunoprecipitation assay, T cell, spleen, PMID 20674401
Irf4 interacts with Itgax (physical association; Itgax dna). chromatin immunoprecipitation assay, bone marrow, PMID 23284905
Irf4 interacts with March1 (physical association; March1 dna). chromatin immunoprecipitation assay, dendritic cell, bone marrow-derived dendritic cell, PMID 24362890
Irf4 interacts with Nfatc2 (physical association). anti bait coimmunoprecipitation, T-helper cell, PMID 11956291; coimmunoprecipitation, T-helper 1 cell, PMID 11956291
Irf4 interacts with Nfkb1 (transcriptional regulation). electrophoretic mobility supershift assay, T cell, spleen, PMID 10770796
Irf4 interacts with Pax5 (transcriptional regulation; Pax5 dna). chromatin immunoprecipitation assays, pro-B cell, PMID 19345119
Irf4 interacts with Prdm1 (physical association). chromatin immunoprecipitation assays, B cell, spleen, PMID 16919487; chromatin immunoprecipitation assay, T cell, PMID 21378976; chromatin immunoprecipitation assay, B cell, PMID 22370718; chromatin immunoprecipitation assay, CD8-positive, alpha-beta T cell, spleen, PMID 24056747; chromatin immunoprecipitation assay, dendritic cell, bone marrow-derived dendritic cell, PMID 24362890; chromatin immunoprecipitation assay, CD8-positive, alpha-beta T cell, spleen, PMID 24584090
Irf4 interacts with Prdm1 (physical association; Prdm1 dna). chromatin immunoprecipitation assays, B cell, spleen, PMID 16919487; chromatin immunoprecipitation assay, T cell, PMID 21378976; chromatin immunoprecipitation assay, B cell, PMID 22370718; chromatin immunoprecipitation assay, CD8-positive, alpha-beta T cell, spleen, PMID 24056747; chromatin immunoprecipitation assay, dendritic cell, bone marrow-derived dendritic cell, PMID 24362890; chromatin immunoprecipitation assay, CD8-positive, alpha-beta T cell, spleen, PMID 24584090
Irf4 interacts with Pygl (physical association; Pygl dna). chromatin immunoprecipitation assay, CD8-positive, alpha-beta T cell, spleen, PMID 24056747
Irf4 interacts with Rel (transcriptional regulation). electrophoretic mobility supershift assay, T cell, spleen, PMID 10770796
Irf4 interacts with Sfpi1 (physical association). anti bait coimmunoprecipitation, T-helper 2 cell, PMID 19592658
Irf4 interacts with Slc2a3 (physical association; Slc2a3 dna). chromatin immunoprecipitation assay, CD8-positive, alpha-beta T cell, spleen, PMID 24056747
Irf4 interacts with Stat3 (physical association). chromatin immunoprecipitation array, T-helper 17 cell, spleen, PMID 20493732
Irf4 interacts with Swap70 (physical association). anti bait coimmunoprecipitation, B cell, PMID 22370718
Irf4 interacts with Tlr4 (physical association; Tlr4 dna). chromatin immunoprecipitation assays, lung, PMID 16093364
Irf4 physically interacts with Myd88 (physical interaction). anti tag coimmunoprecipitation, kidney cell line, PMID 16236719; fluorescent resonance energy transfer, kidney cell line, PMID 16236719
Smad2 interacts with Irf4 (physical association). anti tag coimmunoprecipitation, epithelial cell, embryonic kidney cell line, PMID 23913959
Smad3 interacts with Irf4 (physical association). anti tag coimmunoprecipitation, epithelial cell, embryonic kidney cell line, PMID 23913959
Stat4 interacts with Irf4 (transcriptional regulation; Irf4 dna). chromatin immunoprecipitation array, CD4-positive helper T cell, PMID 19710469